Regulon: T-box(Tyr) regulon
Species: Staphylococcus saprophyticus subsp. saprophyticus ATCC 15305
Database: RegPrecise 3
Biological process: Amino acid metabolism
Effector: Tyr-tRNA
Regulator family: RF00230
Regulog: T-box(Tyr) - Staphylococcaceae
Regulator type: RNA regulatory element
Size: 1 genes in 1 operons
Method: comparative genomics reconstruction; positions are relative to the first gene's start codon

Regulated operons:
Operon tyrS
  Element: GGATAGAGGAGAAGT... at -307 (score 66.5)
  tyrS (SSP1034): Tyrosyl-tRNA synthetase (EC 6.1.1.1)
